GlycolysisGluconeogenesis in Escherichia coli
Subsystem of Feist2007_EcMetabol_flux2 (BioModels MODEL3023641273), a genome-scale metabolic model of Escherichia coli. It holds 22 reactions and 32 genes.

- D Glycerate 2 phosphate ⇌ H2O + Phosphoenolpyruvate in the cytosol. enolase (EC 4.2.1.11), encoded by eno [b2779].
- ADP + H + Phosphoenolpyruvate → ATP + Pyruvate in the cytosol. pyruvate kinase (EC 2.7.1.40), encoded by pykA [b1854] or pykF [b1676].
- CoA + NAD+ + Pyruvate → Acetyl CoA + CO2 + Nicotinamide adenine dinucleotide reduced in the cytosol. pyruvate dehydrogenase (EC 1.2.1, 1.2.1.51, 1.2.4.1), encoded by aceE [b0114] and aceF [b0115] and lpd [b0116].
- ATP + H2O + Pyruvate → AMP + 2 H + Phosphoenolpyruvate + Phosphate in the cytosol. phosphoenolpyruvate synthase (EC 2.7.9.2), encoded by ppsA [b1702].
- D Glucose 1 phosphate + H2O → D Glucose + Phosphate in the periplasm. Glucose 1 phosphatase (EC 3.1.3.10), encoded by agp [b1002].
- D Glycerate 2 phosphate ⇌ 3 Phospho D glycerate in the cytosol. phosphoglycerate mutase (EC 5.4.2.1), encoded by gpmM [b3612] or ytjC [b4395] or gpmA [b0755].
- 3 Phospho D glycerate + ATP ⇌ 3 Phospho D glyceroyl phosphate + ADP in the cytosol. phosphoglycerate kinase (EC 2.7.2.3), encoded by pgk [b2926].
- Glyceraldehyde 3 phosphate + NAD+ + Phosphate ⇌ 3 Phospho D glyceroyl phosphate + H + Nicotinamide adenine dinucleotide reduced in the cytosol. glyceraldehyde 3 phosphate dehydrogenase (EC 1.2.1.12), encoded by gapA [b1779].
- D Fructose 6 phosphate ⇌ Dihydroxyacetone + Glyceraldehyde 3 phosphate in the cytosol. fructose 6 phosphate aldolase (EC 4.1.2), encoded by fsaA [b0825] or fsaB [b3946].
- D Fructose 1 6 bisphosphate ⇌ Dihydroxyacetone phosphate + Glyceraldehyde 3 phosphate in the cytosol. fructose bisphosphate aldolase (EC 4.1.2.13), encoded by fbaB [b2097] or ydjI [b1773] or fbaA [b2925].
- Dihydroxyacetone phosphate ⇌ Glyceraldehyde 3 phosphate in the cytosol. triose phosphate isomerase (EC 5.3.1.1), encoded by tpiA [b3919].
- D Fructose 1 6 bisphosphate + H2O → D Fructose 6 phosphate + Phosphate in the cytosol. fructose bisphosphatase (EC 3.1.3.11), encoded by glpX [b3925] or fbp [b4232].
- ATP + D Fructose 6 phosphate → ADP + D Fructose 1 6 bisphosphate + H in the cytosol. phosphofructokinase (EC 2.7.1.11), encoded by pfkA [b3916] or pfkB [b1723].
- D Glucose 6 phosphate ⇌ D Fructose 6 phosphate in the cytosol. glucose 6 phosphate isomerase (EC 5.3.1.9), encoded by pgi [b4025].
- D Glucose 6 phosphate + H2O → D Glucose + Phosphate in the cytosol. glucose 6 phosphate phosphatase (EC 3.1.3.9), encoded by ybiV [b0822].
- ATP + D Glucose → ADP + D Glucose 6 phosphate + H in the cytosol. hexokinase D glucoseATP (EC 2.7.1.1), encoded by glk [b2388].
- glycogen → branching glycogen in the cytosol. 1 4 alpha glucan branching enzyme glycogen bglycogen (EC 2.4.1.18), encoded by glgB [b3432].
- branching glycogen + Phosphate → D Glucose 1 phosphate in the cytosol. glycogen phosphorylase (EC 2.4.1.1), encoded by malP [b3417] or glgP [b3428].
- ATP + D Glucose 1 phosphate + H → ADPglucose + Diphosphate in the cytosol. glucose 1 phosphate adenylyltransferase (EC 2.7.7.27), encoded by glgC [b3430].
- ADPglucose → ADP + glycogen + H in the cytosol. glycogen synthase ADPGlc (EC 2.4.1.21), encoded by glgA [b3429].
- glycogen + Phosphate → D Glucose 1 phosphate in the cytosol. glycogen phosphorylase (EC 2.4.1.1), encoded by glgP [b3428] or malP [b3417].
- branching glycogen → glycogen in the cytosol. glycogen debranching enzyme bglycogen glycogen (EC 2.4.1.18), encoded by glgX [b3431].

Genes: eno, fsaA, fsaB, fbaB, ydjI, fbaA, glpX, fbp, agp, ybiV, gapA, glgB, glgP, malP, glgA, glgX, glgC, glk, aceE, aceF, lpd, pfkA, pfkB, pgi, pgk, gpmM, ytjC, gpmA, ppsA, pykA, pykF, tpiA